Organism: Aromatoleum aromaticum (strain DSM 19018 / LMG 30748 / EbN1) (Azoarcus sp. (strain EbN1))

Sub-pathway: N-acetyl-alpha-D-glucosamine 1-phosphate from alpha-D-glucosamine 6-phosphate (route II)
Step 2 of 2: Bifunctional protein GlmU, gene glmU (AZOSEA12380), UniProt Q5P5P9, EC 2.7.7.23, 2.3.1.157
  alpha-D-glucosamine 1-phosphate + acetyl-CoA = N-acetyl-alpha-D-glucosamine 1-phosphate + CoA + H(+) [RHEA:13725]
  N-acetyl-alpha-D-glucosamine 1-phosphate + UTP + H(+) = UDP-N-acetyl-alpha-D-glucosamine + diphosphate [RHEA:13509]
  Cofactors: Mg(2+)
  Location: Cytoplasm
  Evidence for the pathway: by sequence model

Sub-pathway: UDP-N-acetyl-alpha-D-glucosamine from N-acetyl-alpha-D-glucosamine 1-phosphate
Step 1 of 1: Bifunctional protein GlmU, gene glmU (AZOSEA12380), UniProt Q5P5P9, EC 2.7.7.23, 2.3.1.157
  alpha-D-glucosamine 1-phosphate + acetyl-CoA = N-acetyl-alpha-D-glucosamine 1-phosphate + CoA + H(+) [RHEA:13725]
  N-acetyl-alpha-D-glucosamine 1-phosphate + UTP + H(+) = UDP-N-acetyl-alpha-D-glucosamine + diphosphate [RHEA:13509]
  Cofactors: Mg(2+)
  Location: Cytoplasm
  Evidence for the pathway: by sequence model

Pathway: UDP-N-acetyl-alpha-D-glucosamine biosynthesis (nucleotide-sugar biosynthesis) in Aromatoleum aromaticum (strain DSM 19018 / LMG 30748 / EbN1) (Azoarcus sp. (strain EbN1)).
